Kinetic measurements of one enzymatic reaction
Oryctolagus cuniculus: peptidyl-dipeptidase A (EC 3.4.15.1), ACE (P12822). Source: A rapid and sensitive fluorescence assay for angiotensin-converting enzyme (PMID 210690).
  forward direction; tissue lung; rate law Michaelis-Menten; pH 7.5, 37 °C; Km(N-Acetyl angiotensin I) 0.00011 M, kcat 10.83 s^-1, concentration(unknown compound) 0.001 mg/ml, concentration(N-Acetyl angiotensin I) 0 to 0.0004 M

Reaction: H2O + N-Acetyl angiotensin I <-> His-Leu + N-Acetyl angiotensin II (SABIO-RK)